Biotin biosynthesis in Neisseria gonorrhoeae (strain NCCP11945)

Class: Cofactor biosynthesis

Member: Putative 8-amino-7-oxononanoate synthase, gene bioF (NGK_1753), UniProt B4RP93, EC 2.3.1.47
  6-carboxyhexanoyl-[ACP] + L-alanine + H(+) = (8S)-8-amino-7-oxononanoate + holo-[ACP] + CO2 [RHEA:42288]
  Cofactors: pyridoxal 5'-phosphate
  Function: Catalyzes the decarboxylative condensation of pimeloyl-[acyl-carrier protein] and L-alanine to produce 8-amino-7-oxononanoate (AON), [acyl-carrier protein], and carbon dioxide.

Sub-pathway: biotin from 7,8-diaminononanoate
Step 1 of 2: ATP-dependent dethiobiotin synthetase BioD, gene bioD (NGK_0458), UniProt B4RJZ8, EC 6.3.3.3
  (7R,8S)-7,8-diammoniononanoate + CO2 + ATP = (4R,5S)-dethiobiotin + ADP + phosphate + 3 H(+) [RHEA:15805]
  Cofactors: Mg(2+)
  Location: Cytoplasm
  Function: Catalyzes a mechanistically unusual reaction, the ATP-dependent insertion of CO2 between the N7 and N8 nitrogen atoms of 7,8-diaminopelargonic acid (DAPA, also called 7,8-diammoniononanoate) to form a ureido ring.
  Evidence for the pathway: by sequence model
Step 2 of 2: Biotin synthase, gene bioB (NGK_0996), UniProt B4RLI6, EC 2.8.1.6
  (4R,5S)-dethiobiotin + (sulfur carrier)-SH + 2 reduced [2Fe-2S]-[ferredoxin] + 2 S-adenosyl-L-methionine = (sulfur carrier)-H + biotin + 2 5'-deoxyadenosine + 2 L-methionine + 2 oxidized [2Fe-2S]-[ferredoxin] [RHEA:22060]
  Cofactors: [4Fe-4S] cluster, [2Fe-2S] cluster
  Function: Catalyzes the conversion of dethiobiotin (DTB) to biotin by the insertion of a sulfur atom into dethiobiotin via a radical-based mechanism.
  Evidence for the pathway: by sequence model
